# 50S ribosomal protein L4 (rplD, PA4262)

Organism: Pseudomonas aeruginosa PAO1
Location: Outer Membrane Vesicle
General function: RNA metabolic process, cellular protein metabolic process, translation
Specific function: structural constituent of ribosome

## Gene Ontology
Component: ribosome
Function: structural constituent of ribosome
Process: RNA metabolic process; cellular protein metabolic process; translation